Organism: Bos taurus
Type: enzyme
EC: 2.5.1.18
General function: Involved in glutathione transferase activity
Specific function: Conjugation of reduced glutathione to a wide number of exogenous and endogenous hydrophobic electrophiles.

Associated metabolites:
Glutathione

Protein: Glutathione S-transferase A4 (gene GSTA4, UniProt Q5E9G0, BMDBP01263)